# transcription factor TCP21 (protein CCA1 HIKING EXPEDITION)
KEGG ortholog K16221
Symbol: TCP21, CHE

## Pathways
  Circadian rhythm - plant (map04712)

## Functional classification
  KEGG Orthology (KO) > Brite Hierarchies > Protein families: genetic information processing > Transcription factors
  Transcription factors > Eukaryotic type > Other transcription factors > TCP

## Genes in model organisms
  Arabidopsis thaliana (thale cress): TCP11, AT5G23280
  Oryza sativa japonica (Japanese rice): 107277483, 4330080, 4336452, 9272106

## References
  Pruneda-Paz JL et al. A functional genomics approach reveals CHE as a component of the Arabidopsis circadian clock. Science 323:1481-5 (2009) doi:10.1126/science.1167206
